Mechanisms of S6K1 inhibitors-induced feedback activation of the PI3K pathway and insulin receptor sensitization
Gingerenone A sensitizes the insulin receptor and increases glucose uptake by inhibiting the activity of p70 S6 kinase. Junhong Chen, et al. Mol Nutr Food Res. 2018 Dec;62(23):e1800709-e1800709. PMC6340301, F1

(A) Mode of action of Gin A and two other S6K1 inhibitors, PF-4708671 and A77 1726. Overnutrition with high concentrations of fatty acids and amino acids leads to constitutive S6K1 activation, which phosphorylates IRS-1S1101, leading to poor AKT activation. S6K1 inhibitors such as Gin A inhibit S6K1 activity and subsequently inhibit IRS-1S1101 phosphorylation, resulting in better interaction with the p85 subunit of PI3K and AKT activation. Activated AKT stimulates GLUT4 membrane translocation and glycogen synthesis but decreases gluconeogenesis. Chronic use of rapamycin leads to inhibition of both mTORC1 and mTORC2, thus exacerbating hyperglycemia. (B) Chemical structure of Gin A.

Candidate Homo sapiens genes, from OCR of the figure and alias matching: SLC2A4, MAPKAP1, PDK1, PDK2, MTOR, SART3, AKT3, AKT2, MLST8, PDK3, IRS1, AKT1, IRS4, IRS2, RPTOR, PDK4, RICTOR
